UMP biosynthesis via salvage pathway in Geobacillus kaustophilus (strain HTA426)

Class: Pyrimidine metabolism

Sub-pathway: UMP from uracil
Step 1 of 1: Uracil phosphoribosyltransferase, gene upp (GK3368), UniProt Q5KUI3, EC 2.4.2.9
  UMP + diphosphate = 5-phospho-alpha-D-ribose 1-diphosphate + uracil [RHEA:13017]
  Cofactors: Mg(2+)
  Regulation: Allosterically activated by GTP.
  Evidence for the pathway: by sequence model

Sub-pathway: UMP from uridine
Step 1 of 1: Uridine kinase, gene udk (GK2548), UniProt Q5KWV3, EC 2.7.1.48
  uridine + ATP = UMP + ADP + H(+) [RHEA:16825]
  cytidine + ATP = CMP + ADP + H(+) [RHEA:24674]
  Location: Cytoplasm
  Evidence for the pathway: by sequence model
